Organism: Escherichia coli K-12 MG1655
EC: 3.2.1.37
Location: Cytoplasmic
General function: Involved in hydrolase activity, hydrolyzing O-glycosyl compounds
Specific function: Hydrolysis of (1->4)-beta-D-xylans, to remove successive D-xylose residues from the non-reducing termini

Reactions
D-Xylose + 1,4-beta-D-Xylan <=> 1,4-beta-D-Xylan + Water

Pathways
Amino sugar and nucleotide sugar metabolism (ec00520); Metabolic pathways (eco01100); Starch and sucrose metabolism (ec00500)

Metabolites
D-Xylose; Water

Gene Ontology
Function: catalytic activity; hydrolase activity; hydrolase activity, acting on glycosyl bonds; hydrolase activity, hydrolyzing O-glycosyl compounds
Process: carbohydrate metabolic process; metabolic process; primary metabolic process

References
PMID 9278503, PMID 16738553

Protein: Putative beta-xylosidase (yagH, b0271, UniProt P77713); also called 1,4-beta-D-xylan xylohydrolase, Xylan 1,4-beta-xylosidase